Targeting p130Cas- and microtubule-dependent MYC regulation sensitizes pancreatic cancer to ERK MAPK inhibition.
Source: Biofactoid, through Pathway Commons. Organism: Homo sapiens.
Genes (2): CTNNB1, MYC
The pairs below are inferred automatically from reactions and complexes. Any citations are for those, not for the pair itself.

Network:
- CTNNB1 controls expression of MYC [PMID 1630819, 3045126, 3677090, 9671459, 9727977, 12150994 and 23 more].